Tetrahydrofolate interconversion in Burkholderia orbicola (strain MC0-3)

Class: One-carbon metabolism

Member: Bifunctional protein FolD, gene folD (Bcenmc03_2158), UniProt B1JV19, EC 1.5.1.5, 3.5.4.9
  (6R)-5,10-methylene-5,6,7,8-tetrahydrofolate + NADP(+) = (6R)-5,10-methenyltetrahydrofolate + NADPH [RHEA:22812]
  (6R)-5,10-methenyltetrahydrofolate + H2O = (6R)-10-formyltetrahydrofolate + H(+) [RHEA:23700]
  Evidence for the pathway: by sequence model
